iHN637: Nucleotide Metabolism
Organism: Clostridium ljungdahlii DSM 13528
27 reactions and 8 genes.

- AMP + ATP ⇌ 2 ADP in the cytosol. Adenylate kinase (EC 2.7.4.3), encoded by CLJU_RS20110.
- AMP + Inorganic triphosphate ⇌ ADP + Diphosphate in the cytosol. Adenylate kinase (Inorganic triphosphate) (EC 2.7.4.3), encoded by CLJU_RS20110.
- Deoxyuridine + Phosphate ⇌ 2-Deoxy-D-ribose 1-phosphate + Uracil in the cytosol. Deoxyuridine phosphorylase (EC 2.4.2.3, 2.4.2.1, 2.4.2.4, 2.4.2.2), encoded by CLJU_RS10190.
- 5-Phospho-alpha-D-ribose 1-diphosphate + Uracil → Diphosphate + UMP in the cytosol. Uracil phosphoribosyltransferase (EC 2.4.2.9), encoded by upp [CLJU_RS01135] or CLJU_RS05275.
- ATP + GDP ⇌ ADP + GTP in the cytosol. Nucleoside-diphosphate kinase (ATP:GDP) (EC 2.7.4.6), no gene assigned.
- ATP + UDP ⇌ ADP + UTP in the cytosol. Nucleoside-diphosphate kinase (ATP:UDP) (EC 2.7.4.6), no gene assigned.
- ATP + L-Glutamine + H2O + UTP → ADP + CTP + L-Glutamate + 2 H+ + Phosphate in the cytosol. CTP synthase (glutamine) (EC 6.3.4.2), encoded by CLJU_RS01075.
- ATP + CDP ⇌ ADP + CTP in the cytosol. Nucleoside-diphosphate kinase (ATP:CDP) (EC 2.7.4.6), no gene assigned.
- ATP + Ammonium + UTP → ADP + CTP + 2 H+ + Phosphate in the cytosol. CTP synthase  NH3 (EC 6.3.4.2), encoded by CLJU_RS01075.
- H2O + UTP → H+ + Diphosphate + UMP in the cytosol. Nucleoside triphosphate pyrophosphorylase (utp) (EC 3.6.1.8, 3.6.1.9), encoded by CLJU_RS20535.
- ATP + DTDP ⇌ ADP + DTTP in the cytosol. Nucleoside-diphosphate kinase (ATP:dTDP) (EC 2.7.4.6), no gene assigned.
- DTTP + H2O → DTMP + H+ + Diphosphate in the cytosol. Nucleoside triphosphate pyrophosphorylase (dttp) (EC 3.6.1.19, 3.6.1.9), encoded by CLJU_RS20535.
- ATP + DUDP ⇌ ADP + DUTP in the cytosol. Nucleoside-diphosphate kinase (ATP:dUDP) (EC 2.7.4.6), no gene assigned.
- ATP + DCDP ⇌ ADP + DCTP in the cytosol. Nucleoside-diphosphate kinase (ATP:dCDP) (EC 2.7.4.6), no gene assigned.
- DCTP + H2O → DCMP + H+ + Diphosphate in the cytosol. Nucleoside triphosphate pyrophosphorylase (dctp) (EC 3.6.1.9, 3.6.1.12, 3.6.1.65), encoded by CLJU_RS20535.
- Adenosine + Phosphate ⇌ Adenine + Alpha-D-Ribose 1-phosphate in the cytosol. Purine-nucleoside phosphorylase (Adenosine) (EC 2.4.2.1), encoded by CLJU_RS10190.
- Adenine + 5-Phospho-alpha-D-ribose 1-diphosphate → AMP + Diphosphate in the cytosol. Adenine phosphoribosyltransferase (EC 2.4.2.8, 2.4.2.7), encoded by CLJU_RS16620.
- DITP(4-) + H2O → DIMP C10H12N4O7P + H+ + Diphosphate in the cytosol. Nucleoside triphosphate pyrophosphorylase (ditp) (EC 3.6.1.66, 3.6.1.-), encoded by CLJU_RS20535.
- GTP + H2O → GMP + H+ + Diphosphate in the cytosol. Nucleoside triphosphate pyrophosphorylase (gtp) (EC 3.6.1.8, 3.6.1.-, 3.6.1.9), encoded by CLJU_RS20535.
- ATP + H2O → AMP + H+ + Diphosphate in the cytosol. Nucleoside triphosphate pyrophosphorylase (atp) (EC 3.6.1.8, 3.6.1.9), encoded by CLJU_RS20535.
- H2O + ITP → H+ + IMP + Diphosphate in the cytosol. Nucleoside triphosphate pyrophosphorylase (itp) (EC 3.6.1.8, 3.6.1.-, 3.6.1.9), encoded by CLJU_RS20535.
- ATP + DGMP ⇌ ADP + DGDP in the cytosol. Deoxyguanylate kinase (dGMP:ATP) (EC 2.7.4.13, 2.7.4.12, 2.7.4.8), encoded by CLJU_RS06145.
- ATP + DGDP ⇌ ADP + DGTP in the cytosol. Nucleoside-diphosphate kinase (ATP:dGDP) (EC 2.7.4.6), no gene assigned.
- DGTP + H2O → DGMP + H+ + Diphosphate in the cytosol. Nucleoside triphosphate pyrophosphorylase (dgtp) (EC 3.6.1.-, 3.6.1.19, 3.6.1.9), encoded by CLJU_RS20535.
- ATP + DADP ⇌ ADP + DATP in the cytosol. Nucleoside-diphosphate kinase (ATP:dADP) (EC 2.7.4.6), no gene assigned.
- DATP + H2O → DAMP + H+ + Diphosphate in the cytosol. Nucleoside triphosphate pyrophosphorylase (datp) (EC 3.6.1.19, 3.6.1.9), encoded by CLJU_RS20535.
- ATP + DAMP ⇌ ADP + DADP in the cytosol. Deoxyadenylate kinase (EC 2.7.4.11, 2.7.4.13, 2.7.4.3), encoded by CLJU_RS20110.